Rcas_3562 regulon
Roseiflexus sp. RS-1, RegPrecise 3

Biological process: Alpha-galactosides utilization
Regulator family: GntR/Others
Regulator locus tag: RoseRS_1355
Regulog: Rcas_3562 - Chloroflexia
Regulator type: Transcription factor
Size: 8 genes in 1 operons
Method: comparative genomics reconstruction; positions are relative to the first gene's start codon

Regulated operons:
- Rcas_3562-galZ-abcP-abcT-abcB-galY-Rcas_3568-Rcas_3569. Site: TGTCCTGCATCCTATGCAATAAGACA at -47 (score 7.1). Genes: Rcas_3562 (RoseRS_1355): Transcriptional regulator, GntR family; galZ (RoseRS_1356): Alpha-galactosidase (EC 3.2.1.22); abcP (RoseRS_1357): sugar ABC transporter, permease protein; abcT (RoseRS_1358): sugar ABC transporter, permease 2; abcB (RoseRS_1359): sugar ABC transport system, sugar-binding protein; galY (RoseRS_1360): Alpha-galactosidase (EC 3.2.1.22); Rcas_3568 (RoseRS_1361): hypothetical protein; Rcas_3569 (RoseRS_1362): Putative oxidoreductase.
